Canonical and non-canonical mammalian autophagy processes
Deciphering the Role Played by Autophagy in Leishmania Infection. Patricia Sampaio Tavares Veras, et al. Front Immunol. 2019;10:2523. PMC6838865, F1

Overview of canonical and non-canonical mammalian autophagy processes. In response to reduced nutrient availability, the AMPK protein is activated, leading to the repression of mTOR. The ULK1-ATG13-FIP200-ATG101 complex is then activated, which triggers the autophagic pathway. Macroautophagy can be divided into a series of coordinated and consecutive events. In the first stage, denominated nucleation, proteins are recruited to form the phagophore, a double-membraned structure. The main proteins involved in this early stage of autophagosome formation are VPS34, Beclin-1, Atg14, and p150. The expansion/elongation of the phagophore occurs concurrently with the nucleation process. Two ubiquitin-like conjugation systems are involved in the expansion of the phagophore: the Atg12-Atg5-Atg16 and LC3 systems. Lastly, autophagosomes fuse with lysosomes to became autophagolysosomes, in which acid hydrolases degrade the sequestered materials and released the degraded products into the cytoplasm. In xenophagy, intracellular pathogens are ubiquitinated and recognized by autophagic adapters (e.g., OPTN, NDP52, p62, TAX1BP1). These adapters then deliver pathogens to autophagosomes by directly binding with LC3-II. As in macroautophagy, the autophagosomes fuse with lysosomes to form autolysosomes. Pattern recognition receptors (e.g., TLRs, Fc receptors, and CLEC7A/dectin-1) can trigger LAP. In this process, Rubicon associates with the PI3K class 3 complex, formed by VPS34, VPS15, UVRAG (UV radiation resistance-associated gene), and Beclin-1, resulting in the stabilization of NOX2. Subsequently, reactive oxygen species (ROS) are generated by NOX2, leading to LC3 recruitment to single-membrane vacuoles. Finally, the LAPosome fuses with lysosomes. In microautophagy, cytoplasmic components are directly engulfed by the lysosomal membrane. In chaperone-mediated autophagy, chaperones recognize soluble proteins with pentapeptide motifs (KFERQ) and deliver them to lysosomes for degradation.

Candidate Homo sapiens genes, from OCR of the figure and alias matching: LAP, MTOR, ATG101, ATG12, ATG14, UVRAG, ATG13
Candidate Mus musculus genes, from OCR of the figure and alias matching: Mtor, Atg101, Atg12, Atg14, Uvrag, Atg13
